EC 1.1.1.67: mannitol 2-dehydrogenase (BRENDA) (part 1 of 3)
Reaction: D-mannitol + NAD+ = D-fructose + NADH + H+
Class: Oxidoreductases > Acting on the CH-OH group of donors > With NAD+ or NADP+ as acceptor
Synonyms: alcohol dehydrogenase, zinc-containing, D-mannitol dehydrogenase, M2DH, mannitol 2-dehydrogenase, mannitol dehydrogenase, mannitol-2-dehydrogenase, MDH, mt-dh, MtDH, MtlD, NAD+-dependent mannitol dehydrogenase, NADH-dependent mannitol dehydrogenase, pfMDH, polyol dehydrogenase, PsM2DH, TM0298, TM_0298
BRENDA pathways: degradation of sugar alcohols
KEGG pathways: Fructose and mannose metabolism; Pentose and glucuronate interconversions
MetaCyc pathways: D-arabinitol degradation I; mannitol cycle

Hult, K.; Veide, A.; Gatenbeck, S. The distribution of the NADPH regenerating mannitol cycle among fungal species (1980), Arch. Microbiol., 128, 253-255.
Organisms: Fomes pinicola
Natural substrates and products: D-mannitol + NAD+ -> D-fructose + NADH + H+
Cofactors: NAD+; NADH

Schmatz D.M.; Baginsky W.F.; Turner, M.J. Evidence for and characterization of a mannitol cycle in Eimeria tenella (1989), Mol. Biochem. Parasitol., 32, 263-270.
Organisms: Eimeria tenella
Natural substrates and products: D-mannitol + NAD+ -> D-fructose + NADH + H+
Substrates and products: D-mannitol + NAD+ <=> D-fructose + NADH + H+; slightly active with sorbitol, no activity with ribitol, arabinitol, or mesoerythritol
Cofactors: NAD+; NADH
KM: 9.1 mM for D-mannitol (25°C, pH 9.0); 15.4 mM for D-mannitol (41°C, pH 9.0)
Specific activity: 0.05 µmol/min/mg (41°C, pH 9.0)
Source tissue: oocyst
pH optimum: 9
pH range: 8-9.5
Temperature optimum: 42 °C
Temperature range: 20-45 °C
Names used: MDH

Sasajima, K.; Isono, M. Polyol dehydrogenases in the soluble fraction of Acetobacter melanogenum (1968), Agric. Biol. Chem., 32, 161-169.
Organisms: Gluconobacter oxydans
Protein: i.e. Gluconobacter oxydans
Natural substrates and products: D-mannitol + NAD+ -> D-fructose + NADH + H+
Substrates and products: D-mannitol + NAD+ <=> D-fructose + NADH + H+
Cofactors: NAD+; NADH
Inhibitors (-): Cu2+ (1 mM, 61% inhibition); p-hydroxymercuribenzoate (1 mM, 56% inhibition); Zn2+ (1 mM, 94% inhibition)
Specific activity: 6.9 µmol/min/mg
pH optimum: 6-7.2 (D-fructose reduction); 8.9-10 (D-mannitol oxidation)
pH range: 6-6.5; 9-9.5
Thermal stability: 50 °C (heat inactivation, 50% loss of activity after 30 min incubation)
Storage: -10°C, 1 month, 50% loss of activity

Schneider, K.H.; Giffhorn, F. Purification and properties of a polyol dehydrogenase from the phototrophic bacterium Rhodobacter sphaeroides (1989), Eur. J. Biochem., 184, 15-19.
Organisms: Cereibacter sphaeroides
Protein: phototrophic bacterium
Natural substrates and products: D-mannitol + NAD+ -> D-fructose + NADH + H+
Substrates and products: D-arabinitol + NAD+ -> D-ribulose + NADH + H+; D-glucitol + NAD+ -> ? + NADH; D-mannitol + NAD+ <=> D-fructose + NADH + H+; L-sorbitol + NAD+ -> L-sorbose + NADH + H+
Cofactors: NAD+; NADH
KM: 0.01-0.079 mM for NADH; 0.18-0.27 mM for NAD+; 0.29-21.8 mM for D-mannitol; 1.8-6.5 mM for D-arabinitol; 16.3-79.2 mM for D-fructose; 32 mM for D-glucitol
Specific activity: 60.3 µmol/min/mg
Subunits: monomer (1 * 52200, SDS-PAGE)
Molecular weight: 47200 Da (sucrose density gradient centrifugation); 52200 Da (1 * 52200, SDS-PAGE)
pH optimum: 6-7.2 (D-fructose reduction); 8.9-10 (D-mannitol oxidation)
Thermal stability: 40 °C (not stable above)
Storage: 4°C, 1 month

Quain, D.E.; Boulton, C.A. Growth and metabolism of mannitol by strains of Saccharomyces cerevisiae (1987), J. Gen. Microbiol., 133, 1675-1684.
Organisms: Saccharomyces cerevisiae
Protein: yeast
Natural substrates and products: D-mannitol + NAD+ -> D-fructose + NADH + H+
Cofactors: NAD+; NADH
KM: 0.29-21.8 mM for D-mannitol

Richter, D.F.E.; Kirst, G.O. D-Mannitol dehydrogenase and D-mannitol-1-phosphate dehydrogenase in Platymonas subcordiformis: some characteristics and their role in osmotic adaptation (1987), Planta, 170, 528-534.
Organisms: Tetraselmis subcordiformis
Natural substrates and products: D-mannitol + NAD+ -> D-fructose + NADH + H+
Substrates and products: D-mannitol + NAD+ <=> D-fructose + NADH + H+
Cofactors: NAD+; NADH
Inhibitors (-): NaCl (with increasing NaCl concentrations enzyme activity decreases, 1.5 M NaCl 74% inhibition for oxidation and 72% inhibition for reduction)
KM: 0.29-21.8 mM for D-mannitol; 16.3-79.2 mM for D-fructose
pH optimum: 6-7.2 (D-fructose reduction); 8.9-10 (D-mannitol oxidation)
Names used: mt-dh

Mori, M.; Shiio, I. Pyruvate formation and sugar metabolism in an amino acid-producing bacterium, Brevibacterium flavum (1987), Agric. Biol. Chem., 51, 129-138.
Organisms: [Brevibacterium] flavum, [Brevibacterium] flavum 2247 / ATCC 14067
Natural substrates and products: D-mannitol + NAD+ -> D-fructose + NADH + H+ [[Brevibacterium] flavum, [Brevibacterium] flavum 2247 / ATCC 14067]
Substrates and products: D-mannitol + NAD+ <=> D-fructose + NADH + H+ [[Brevibacterium] flavum, [Brevibacterium] flavum 2247 / ATCC 14067]
Cofactors: NAD+ [[Brevibacterium] flavum]; NADH [[Brevibacterium] flavum]
Specific activity: 0.003 µmol/min/mg (cells grown on D-glucose, crude extracts) [[Brevibacterium] flavum]; 0.012 µmol/min/mg (cells grown on D-mannitol + glucose, crude extracts) [[Brevibacterium] flavum]; 0.015 µmol/min/mg (cells grown on D-ribose, crude extracts) [[Brevibacterium] flavum]; 0.243 µmol/min/mg (cells grown on D-mannitol, crude extracts) [[Brevibacterium] flavum]
Source tissue: cell culture (glucose as carbon source represses mannitol dehydrogenase) [[Brevibacterium] flavum]
pH optimum: 6-7.2 (D-fructose reduction) [[Brevibacterium] flavum]; 8.9-10 (D-mannitol oxidation) [[Brevibacterium] flavum]

Kulbe, K.D.; Schwab, U.; Howaldt, M.; Kimmerle, K. Anwendung von Membranverfahren bei der simultanen Herstellung von Mannitol und Gluconsäure aus Saccharose durch konjugierte NAD+-abhängige Dehydrogenasen (1986), GBF Monogr., 9, 189-200.
Organisms: Saccharomyces cerevisiae
Protein: yeast
Natural substrates and products: D-mannitol + NAD+ -> D-fructose + NADH + H+
Substrates and products: D-fructose + polyethylenimine-NH-succinyl-NADH + H+ <=> D-mannitol + polyethylenimine-NH-succinyl-NAD+; D-mannitol + NAD+ <=> D-fructose + NADH + H+; D-mannitol + polyethyleneglycol-NH-succinyl-aminoethyl-NAD+ -> D-fructose + polyethyleneglycol-NH-succinyl-aminoethyl-NADH; D-mannitol + polyethyleneglycol-NH-succinyl-NAD+ -> D-fructose + polyethyleneglycol-NH-succinyl-NADH; D-mannitol + polyethylenimin-NH-succinyl-NAD+ -> D-fructose + polyethylenimin-NH-succinyl-NADH
Cofactors: NAD+; NADH
Inhibitors (-): D-fructose (substrate inhibition, Ki: 1.356 mM); D-mannitol (product inhibition, Ki: 24.6 mM); L-sorbitol (Ki: 24.6 mM); NAD+ (product inhibition, Ki: 0.6 mM)
Ki: 0.6 mM for NAD+; 24.6 mM for D-mannitol; 24.6 mM for L-sorbitol; 1356 mM for D-fructose
KM: 0.01-0.079 mM for NADH; 0.074 mM for polyethylenimine-NH-succinyl-NADH; 0.1 mM for polyethyleneglycol-NH-succinyl-aminoethyl-NADH; 0.125 mM for polyethyleneglycol-NH-succinyl-NADH; 16.3-79.2 mM for D-fructose
Subunits: dimer
Molecular weight: 53000 Da
pH optimum: 6-7.2 (D-fructose reduction); 8.9-10 (D-mannitol oxidation)
pH stability: 6-6.5 (highest stability)
Stability: stabilized with 0.5 mM EDTA, 1% bovine serum albumin
Application: nutrition (cofactor regeneration system)
Names used: MDH

Mathis, J.N.; Barbour, W.M.; Miller, T.B.; Israel, D.W.; Elkan, G.H. Characterization of a mannitol-utilizing, nitrogen-fixing Bradyrhizobium japonicum USDA 110 derivative (1986), Appl. Environ. Microbiol., 52, 81-85.
Organisms: Bradyrhizobium japonicum
Natural substrates and products: D-mannitol + NAD+ -> D-fructose + NADH + H+
Cofactors: NAD+; NADH

Davis, C.L.; Robb, F.T. Maintenance of different mannitol uptake systems during starvation in oxidative and fermentative marine bacteria (1985), Appl. Environ. Microbiol., 50, 743-748.
Organisms: Pseudomonas sp.
Natural substrates and products: D-mannitol + NAD+ -> D-fructose + NADH + H+
Cofactors: NAD+; NADH
KM: 0.29-21.8 mM for D-mannitol

Allenza, P.; Lee, Y.N.; Lessie, T.G. Enzymes related to fructose utilization in Pseudomonas cepacia (1982), J. Bacteriol., 150, 1348-1356.
Organisms: Burkholderia cepacia
Natural substrates and products: D-mannitol + NAD+ -> D-fructose + NADH + H+
Cofactors: NAD+; NADH
Molecular weight: 64500 Da (sucrose density gradient centrifugation)

Mulongoy, K.; Elkan, G.H. Some effects of mannitol on the glucose metabolism of two derivatives of a strain of Rhizobium japonicum differing in mannitol dehydrogenase (1978), Curr. Microbiol., 1, 335-340.
Organisms: Bradyrhizobium japonicum
Natural substrates and products: D-mannitol + NAD+ -> D-fructose + NADH + H+
Substrates and products: D-arabinitol + NAD+ -> D-ribulose + NADH + H+
Cofactors: NAD+; NADH

Yamanaka, K.; Izawa, K.; Tenmizu, K. Physicochemical properties of crystalline D-mannitol dehydrogenase of Leuconostoc mesenteroides (1977), Agric. Biol. Chem., 41, 1695-1699.
Organisms: Leuconostoc mesenteroides
Natural substrates and products: D-mannitol + NAD+ -> D-fructose + NADH + H+
Cofactors: NAD+; NADH
Subunits: tetramer (4 * 36000, SDS-PAGE)
Molecular weight: 36000 Da (4 * 36000, SDS-PAGE); 132000-138000 Da (gel filtration, sucrose density gradient centrifugation)

Mehta, R.J.; Fare, L.R.; Shearer, M.E.; Nash, C.H. Mannitol oxidation in two Micromonospora isolates and in representative species of other actinomycetes (1977), Appl. Environ. Microbiol., 33, 1013-1015.
Organisms: Actinoplanes missouriensis, Gluconobacter oxydans, Levilactobacillus brevis, Mycolicibacterium smegmatis, Nocardia erythropolis, Sinorhizobium meliloti, Streptomyces lavendulae
Natural substrates and products: D-mannitol + NAD+ -> D-fructose + NADH + H+ [Sinorhizobium meliloti, Mycolicibacterium smegmatis, Levilactobacillus brevis, Actinoplanes missouriensis, Nocardia erythropolis, Gluconobacter oxydans, Streptomyces lavendulae]
Cofactors: NAD+ [Sinorhizobium meliloti, Mycolicibacterium smegmatis, Levilactobacillus brevis, Actinoplanes missouriensis, Nocardia erythropolis, Gluconobacter oxydans, Streptomyces lavendulae]; NADH [Sinorhizobium meliloti, Mycolicibacterium smegmatis, Levilactobacillus brevis, Actinoplanes missouriensis, Nocardia erythropolis, Gluconobacter oxydans, Streptomyces lavendulae]

Kuykendall, L.D.; Elkan, G.H. Some features of mannitol metabolism in Rhizobium japonicum (1977), J. Gen. Microbiol., 98, 291-295.
Organisms: Bradyrhizobium japonicum
Natural substrates and products: D-mannitol + NAD+ -> D-fructose + NADH + H+
Substrates and products: D-arabinitol + NAD+ -> D-ribulose + NADH + H+; D-arabitol + NAD+ -> ? + NADH; L-sorbitol + NAD+ -> L-sorbose + NADH + H+
Cofactors: NAD+; NADH
KM: 0.18-0.27 mM for NAD+; 0.29-21.8 mM for D-mannitol; 6.5 mM for D-arabitol

Ueng, S.T.H.; McGuinness, E.T. D-Mannitol dehydrogenase from Absidia glauca. Steady-state kinetic properties and the inhibitory role of mannitol 1-phosphate (1977), Biochemistry, 16, 107-111.
Organisms: Absidia glauca
Natural substrates and products: D-mannitol + NAD+ -> D-fructose + NADH + H+
Substrates and products: D-mannitol + NAD+ <=> D-fructose + NADH + H+
Cofactors: NAD+; NADH
Inhibitors (-): mannitol 1-phosphate
KM: 0.01-0.079 mM for NADH; 0.18-0.27 mM for NAD+; 0.29-21.8 mM for D-mannitol; 16.3-79.2 mM for D-fructose
pH optimum: 8.9-10 (D-mannitol oxidation)

Ueng, S.T.H.; Hartanowicz, P.; Lewandowski, C.; Keller, J.; M.Holick, E.T.McGuinness D-Mannitol dehydrogenase from Absidia glauca. Purification, metabolic role, and subunit interactions (1976), Biochemistry, 15, 1743-1749.
Organisms: Absidia glauca
Natural substrates and products: D-mannitol + NAD+ -> D-fructose + NADH + H+
Substrates and products: D-arabinitol + NAD+ -> D-ribulose + NADH + H+; D-mannitol + NAD+ <=> D-fructose + NADH + H+
Cofactors: NAD+; NADH
Inhibitors (-): Methyl mercurinitrate (complete inhibition); p-hydroxymercuribenzoate (complete inhibition)
Specific activity: 10.24 µmol/min/mg
Subunits: monomer (1 * 67000)
Molecular weight: 67000 Da (1 * 67000); 133000 Da (gel filtration)
pH optimum: 6-7.2 (D-fructose reduction); 8.9-10 (D-mannitol oxidation)
pH range: 6-6.5 (not active below, D-mannitol oxidation)
Thermal stability: 20 °C (not stable above)
Storage: -20°C, 10 mM dithiothreitol, 45 days

Yamanaka, K. D-Mannitol dehydrogenase from Leuconostoc mesenteroides (1975), Methods Enzymol., 41B, 138-142.
Organisms: Lactobacillus gayonii, Lactobacillus pentoaceticus, Leuconostoc mesenteroides, Levilactobacillus brevis
Natural substrates and products: D-mannitol + NAD+ -> D-fructose + NADH + H+ [Leuconostoc mesenteroides, Levilactobacillus brevis, Lactobacillus gayonii, Lactobacillus pentoaceticus]
Substrates and products: D-mannitol + NAD+ <=> D-fructose + NADH + H+ [Leuconostoc mesenteroides, Levilactobacillus brevis]
Cofactors: NAD+ [Leuconostoc mesenteroides, Levilactobacillus brevis, Lactobacillus gayonii, Lactobacillus pentoaceticus]; NADH [Leuconostoc mesenteroides, Levilactobacillus brevis, Lactobacillus gayonii, Lactobacillus pentoaceticus]
KM: 0.01-0.079 mM for NADH [Leuconostoc mesenteroides, Levilactobacillus brevis]; 0.18-0.27 mM for NAD+ [Leuconostoc mesenteroides, Levilactobacillus brevis]; 0.29-21.8 mM for D-mannitol [Leuconostoc mesenteroides, Levilactobacillus brevis]; 16.3-79.2 mM for D-fructose [Leuconostoc mesenteroides, Levilactobacillus brevis]; 60 mM for D-mannitol [Levilactobacillus brevis]
Specific activity: 393 µmol/min/mg [Leuconostoc mesenteroides]
Source tissue: cell culture (glucose induces enzyme production) [Leuconostoc mesenteroides]
Molecular weight: 132000-138000 Da (gel filtration, sucrose density gradient centrifugation) [Leuconostoc mesenteroides]
pH optimum: 5.3 (D-fructose reduction) [Leuconostoc mesenteroides, Levilactobacillus brevis]; 8.6 (D-mannitol oxidation) [Leuconostoc mesenteroides, Levilactobacillus brevis]
pH stability: 5-9 (at 35°C for 1 h) [Leuconostoc mesenteroides]; 6-8 (at 35°C for 5 h) [Leuconostoc mesenteroides]

Yamanaka, K.; Sakai, S. Production of polyol dehydrogenases in bacteria (1968), Can. J. Microbiol., 14, 391-396.
Organisms: Lactobacillus gayonii, Lactobacillus pentoaceticus, Leuconostoc mesenteroides, Levilactobacillus brevis, Pseudomonas aeruginosa, Pseudomonas coronafaciens, Pseudomonas fluorescens, Sarcina aurantiaca, Sarcina marginata
Natural substrates and products: D-mannitol + NAD+ -> D-fructose + NADH + H+ [Pseudomonas fluorescens, Pseudomonas aeruginosa, Leuconostoc mesenteroides, Levilactobacillus brevis, Lactobacillus gayonii, Pseudomonas coronafaciens, Sarcina marginata, Sarcina aurantiaca, Lactobacillus pentoaceticus]
Cofactors: NAD+ [Pseudomonas fluorescens, Pseudomonas aeruginosa, Leuconostoc mesenteroides, Levilactobacillus brevis, Lactobacillus gayonii, Pseudomonas coronafaciens, Sarcina marginata, Sarcina aurantiaca, Lactobacillus pentoaceticus]; NADH [Pseudomonas fluorescens, Pseudomonas aeruginosa, Leuconostoc mesenteroides, Levilactobacillus brevis, Lactobacillus gayonii, Pseudomonas coronafaciens, Sarcina marginata, Sarcina aurantiaca, Lactobacillus pentoaceticus]

Sakai, S.; Yamanaka, K. Crystalline D-mannitol:NAD oxidoreductase from Leuconostoc mesenteroides: Part II. substrate and coenzyme specificity (1968), Agric. Biol. Chem., 32, 894-899.
Organisms: Leuconostoc mesenteroides, no activity in Lactobacillus plantarum
Natural substrates and products: D-mannitol + NAD+ -> D-fructose + NADH + H+ [Leuconostoc mesenteroides]
Substrates and products: D-mannitol + NAD+ <=> D-fructose + NADH + H+ [Leuconostoc mesenteroides]; L-sorbitol + NAD+ -> L-sorbose + NADH + H+ [Leuconostoc mesenteroides]
Cofactors: NAD+ [Leuconostoc mesenteroides]; NADH [Leuconostoc mesenteroides]
Inhibitors (-): p-chloromercuribenzoate (0.1 mM, 100% inhibition) [Leuconostoc mesenteroides]
KM: 0.01-0.079 mM for NADH [Leuconostoc mesenteroides]; 0.18-0.27 mM for NAD+ [Leuconostoc mesenteroides]; 0.29-21.8 mM for D-mannitol [Leuconostoc mesenteroides]; 16.3-79.2 mM for D-fructose [Leuconostoc mesenteroides]
pH optimum: 5.3 (D-fructose reduction) [Leuconostoc mesenteroides]; 8.6 (D-mannitol oxidation) [Leuconostoc mesenteroides]
pH range: 5 (not active below, D-mannitol oxidation) [Leuconostoc mesenteroides]; 9-9.5 (not active above, D-fructose reduction) [Leuconostoc mesenteroides]
pH stability: 5-9 [Leuconostoc mesenteroides]; 6-8 [Leuconostoc mesenteroides]

Sakai, S.; Yamanaka, K. Crystalline D-mannitol:NAD+ oxidoreductase from Leuconostoc mesenteroides (1968), Biochim. Biophys. Acta, 151, 684-686.
Organisms: Leuconostoc mesenteroides
Natural substrates and products: D-mannitol + NAD+ -> D-fructose + NADH + H+
Cofactors: NAD+; NADH
Source tissue: cell culture (glucose induces enzyme production)

Horecker, B.L. Mannitol dehydrogenase (crystalline) from Lactobacillus brevis (1966), Methods Enzymol., 9, 143-146.
Organisms: Levilactobacillus brevis
Natural substrates and products: D-mannitol + NAD+ -> D-fructose + NADH + H+
Substrates and products: D-mannitol + NAD+ <=> D-fructose + NADH + H+ (enzyme highly specific for D-mannitol and D-fructose)
Cofactors: NAD+; NADH
Specific activity: 27.3 µmol/min/mg
pH optimum: 5.3 (D-fructose reduction); 8.6 (D-mannitol oxidation)
pH stability: 6-6.5
Storage: -16°C, 0.02 M sodium acetate buffer pH 6.0, 1 mM 2-mercaptoethanol, several weeks; 3°C, crystalline enzyme in ammonium sulfate, 2 months

Martinez, G.; Barker, H.A.; Horecker, B.L. A specific mannitol dehydrogenase from Lactobacillus brevis (1963), J. Biol. Chem., 238, 1598-1603.
Organisms: Levilactobacillus brevis
Natural substrates and products: D-mannitol + NAD+ -> D-fructose + NADH + H+
Substrates and products: D-mannitol + NAD+ <=> D-fructose + NADH + H+ (enzyme highly specific for D-mannitol and D-fructose)
Cofactors: NAD+; NADH
KM: 0.13 mM for NADH; 0.18-0.27 mM for NAD+; 16.3-79.2 mM for D-fructose; 60 mM for D-mannitol
pH optimum: 5.3 (D-fructose reduction); 8.6 (D-mannitol oxidation)
pH range: 5 (not active below, D-mannitol oxidation); 8 (not active above, D-fructose reduction)
pH stability: 6-6.5
Storage: -16°C, 0.02 M sodium acetate buffer pH 6.0, 1 mM 2-mercaptoethanol, several weeks; 3°C, crystalline enzyme in ammonium sulfate, 2 months

Schafer, A.; Stein, M.A.; Schneider, K.H.; Giffhorn, F. Mannitol dehydrogenase from Rhodobacter sphaeroides Si4: subcloning, overexpression in Escherichia coli and characterization of the recombinant enzyme (1997), Appl. Microbiol. Biotechnol., 48, 47-52.
Organisms: Cereibacter sphaeroides
Protein: phototrophic bacterium
Substrates and products: D-arabitol + NAD+ -> ? + NADH; D-glucitol + NAD+ -> ? + NADH; D-mannitol + NAD+ -> D-fructose + NADH + H+; D-sorbitol + NAD+ <=> ?; L-sorbitol + NAD+ -> L-sorbose + NADH + H+
KM: 0.6 mM for D-mannitol (recombinant protein); 1.6 mM for D-arabitol (recombinant protein); 58.5 mM for D-sorbitol (recombinant protein)
Specific activity: 68.3 µmol/min/mg (recombinant protein)
Molecular weight: 54000 Da (recombinant protein, SDS-PAGE)
Cloning: expression in Escherichia coli
Purification: recombinant protein

Slatner, M.; Nagl, G.; Haltrich, D.; Kulbe, K.D.; Nidetzky, B. Enzymic synthesis of mannitol: reaction engineering for a recombinant mannitol dehydrogenase (1998), Ann. N. Y. Acad. Sci., 864, 450-453.
Organisms: Pseudomonas fluorescens
Substrates and products: D-mannitol + NAD+ -> D-fructose + NADH + H+
KM: 0.15 mM for NADH (recombinant protein); 25 mM for D-fructose (recombinant protein)
Cloning: expression in Escherichia coli
Application: nutrition

Slatner, M.; Nidetzky, B.; Kulbe, K.D. Kinetic study of the catalytic mechanism of mannitol dehydrogenase from Pseudomonas fluorescens (1999), Biochemistry, 38, 10489-10498.
Organisms: Pseudomonas fluorescens
Substrates and products: D-mannitol + NAD+ <=> D-fructose + NADH + H+
KM: 1.2 mM for D-mannitol (recombinant protein); 25 mM for D-fructose (recombinant protein)
kcat: 20 s-1 for NAD+ (recombinant protein); 54 s-1 for NADH (recombinant protein)
Subunits: monomer (1 * 54000, SDS-PAGE, recombinant protein)
Molecular weight: 45000 Da (recombinant protein, gel filtration); 54000 Da (1 * 54000, SDS-PAGE, recombinant protein)
pH optimum: 7 (D-fructose reduction, recombinant protein); 10 (D-mannitol oxidation, recombinant protein)
Cloning: expression in Escherichia coli
Purification: recombinant protein
Names used: MDH

Brunker, P.; Altenbuchner, J.; Kulbe, K.D.; Mattes, R. Cloning, nucleotide sequence and expression of a mannitol dehydrogenase gene from Pseudomonas fluorescens DSM 50106 in Escherichia coli (1997), Biochim. Biophys. Acta, 1351, 157-167.
Organisms: Pseudomonas fluorescens
Substrates and products: D-mannitol + NAD+ -> D-fructose + NADH + H+
Specific activity: 31 µmol/min/mg; 46 µmol/min/mg (histidine-tagged recombinant protein)
Molecular weight: 54490 Da (calculated from gene sequence)
Cloning: expression in Escherichia coli
Purification: histidine-tagged recombinant protein, expressed in Escherichia coli
Names used: MtlD

Aarnikunnas, J.; Ronnholm, K.; Palva, A. The mannitol dehydrogenase gene (mdh) from Leuconostoc mesenteroides is distinct from other known bacterial mdh genes (2002), Appl. Microbiol. Biotechnol., 59, 665-671.
Organisms: Leuconostoc mesenteroides, Leuconostoc mesenteroides ATCC -9135
Protein: GFV13_00655 (Q8KQG6) (ATCC-9135) [Leuconostoc mesenteroides, Leuconostoc mesenteroides ATCC -9135]
Substrates and products: D-fructose 1-phosphate + NADH -> ? [Leuconostoc mesenteroides, Leuconostoc mesenteroides ATCC -9135]; D-mannitol + NAD+ <=> D-fructose + NADH + H+ [Leuconostoc mesenteroides, Leuconostoc mesenteroides ATCC -9135]
Cofactors: NAD+ [Leuconostoc mesenteroides]; NADH [Leuconostoc mesenteroides]
Inhibitors (-): PCMB (0.1 mM, complete inhibition) [Leuconostoc mesenteroides]
KM: 32 mM for D-mannitol (pH 8.6) [Leuconostoc mesenteroides]; 71 mM for D-fructose (pH 5.3) [Leuconostoc mesenteroides]
Subunits: monomer (1 * 41000, SDS-PAGE) [Leuconostoc mesenteroides]
Molecular weight: 41000 Da (1 * 41000, SDS-PAGE) [Leuconostoc mesenteroides]
Cloning: fusion of six His codons to the 3'-end of the mdh gene and expression in Escherichia coli M15. The enzyme shares significant sequence similarity with the medium-chain dehydrogenase/reductase protein family [Leuconostoc mesenteroides]
Purification: recombinant enzyme [Leuconostoc mesenteroides]
Names used: MDH [Leuconostoc mesenteroides]

Kaup, B.; Bringer-Meyer, S.; Sahm, H. Metabolic engineering of Escherichia coli: construction of an efficient biocatalyst for D-mannitol formation in a whole-cell biotransformation (2004), Appl. Microbiol. Biotechnol., 64, 333-339.
Organisms: Leuconostoc pseudomesenteroides
Protein: P1N92_01525 (Q83VI5) (ATCC 12291)
Substrates and products: D-fructose + NADH + H+ <=> D-mannitol + NAD+
Cloning: expression in Escherichia coli, effecting strong catalytic activity of an NADH-dependent reduction of D-fructose to D-mannitol in cell extracts of the recombinant Escherichia coli strain
Application: biotechnology (recombinant Escherichia coli expressing the enzyme from Leuconostoc pseudomesenteroides expressing strong catalytic activity of an NADH-dependent reduction of D-fructose to D-mannitol in cell extracts of the recombinant Escherichia coli strain can be utilized as an efficient biocatalyst for D-mannitol formation)

Hahn, G.; Kaup, B.; Bringer-Meyer, S.; Sahm, H. A zinc-containing mannitol-2-dehydrogenase from Leuconostoc pseudomesenteroides ATCC 12291: purification of the enzyme and cloning of the gene (2003), Arch. Microbiol., 179, 101-107.
Organisms: Leuconostoc pseudomesenteroides
Protein: P1N92_01525 (Q83VI5) (ATCC 12291)
Substrates and products: D-fructose + NADH + H+ <=> D-mannitol + NAD+; D-glucitol + NAD+ -> ? (4% of the activity with D-mannitol); D-mannitol + NADP+ -> D-fructose + NADPH + H+ (32% of the activity with NAD+)
Cofactors: NAD+; NADH; NADP+ (32% of the activity with NAD+)
Metals and ions: Zn2+ (cofactor)
Inhibitors (-): citrate (50 mM, pH 5.4, 72% inhibition); EDTA (20 mM, complete inhibition, can be restored by 20 mM Zn2+, but not by Mn2+ or Mg2+); imidazole (175 mM,pH 7.0, 74% inhibition)
KM: 12 mM for D-mannitol (pH 8.6, 30°C); 44 mM for D-fructose (pH 5.4, 30°C)
Specific activity: 450 µmol/min/mg
Subunits: tetramer (4 * 43000, SDS-PAGE)
Molecular weight: 43000 Da (4 * 43000, SDS-PAGE); 155000 Da (gel filtration)
pH optimum: 5.4 (reduction of D-fructose); 8.6 (oxidation of D-mannitol)
pI: 4.2 (chromatofocusing)
Stability: DTT stabilizes
Storage: 4°C or 20°C, enzyme loses approximately 60% of its specific activity after storage for 3 weeks in presence of 1 mM DTT, without DTT the same loss is observed after 2 days
Cloning: expression in Escherichia coli
Names used: mannitol 2-dehydrogenase

Klimacek, M.; Nidetzky, B. A catalytic consensus motif for D-mannitol 2-dehydrogenase, a member of a polyol-specific long-chain dehydrogenase family, revealed by kinetic characterization of site-directed mutants of the enzyme from Pseudomonas fluorescens (2002), Biochem. J., 367, 13-18.
Organisms: Pseudomonas fluorescens
Substrates and products: D-fructose + NADH + H+ -> D-mannitol + NAD+ (Asn300 has an auxiliary role in stabilization of the transition state of hydride transfer and His303 contributes to substrate positioning, role of Lys295 in general base enzymic catalysis)
Variants: H303A (mutant enzyme displays catalytic efficiency for NAD+-dependent oxidation of D-mannitol 300fold below the wild-type value); K295A (mutant enzyme displays catalytic efficiency for NAD+-dependent oxidation of D-mannitol 400000fold below the wild-type value); N300A (mutant enzyme displays catalytic efficiency for NAD+-dependent oxidation of D-mannitol 1000fold below the wild-type value)
Cloning: expression of wild-type enzyme and mutant enzymes in Escherichia coli
Names used: M2DH; PsM2DH

Klimacek, M.; Kavanagh, K.L.; Wilson, D.K.; Nidetzky, B. On the role of Bronsted catalysis in Pseudomonas fluorescens mannitol 2-dehydrogenase (2003), Biochem. J., 375, 141-149.
Organisms: Pseudomonas fluorescens
Substrates and products: D-mannitol + NAD+ -> D-fructose + NADH + H+ (the epsilon-NH2 group of Lys295 participates in an obligatory pH-dependent, pre-catalytic equilibrium which may control alcohol/alkoxide equilibration of the enzyme-bound D-mannitol and activates the C2 atom for subsequent catalytic oxidation by NAD+)
Variants: K295A (30000fold lower turnover number for D-mannitol oxidation at pH 10.0 than the wild-type enzyme); K295M (2000000fold lower turnover number for D-mannitol oxidation at pH 10.0 than the wild-type enzyme)

Kavanagh, K.L.; Klimacek, M.; Nidetzky, B.; Wilson, D.K. Crystal structure of Pseudomonas fluorescens mannitol 2-dehydrogenase: evidence for a very divergent long-chain dehydrogenase family (2003), Chem. Biol. Interact., 143-144, 551-558.
Organisms: Pseudomonas fluorescens
Crystal structure: hanging drop vapor diffusion method, binary complex of selenomethionine substituted proteins with NAD(H) and a ternary complex with NAD(H) and D-mannitol have been determined to resolutions of 1.7 and 1.8 A respectively
Names used: pfMDH

Graefe, H.; Gutschow, B.; Gehring, H.; Dibbelt, L. Sensitive and specific photometric determination of mannitol in human serum (2003), Clin. Chem. Lab. Med., 41, 1049-1055.
Organisms: Leuconostoc mesenteroides
Application: analysis sensitive and specific photometric determination of mannitol in human serum

Korakli, M.; Vogel, R.F. Purification and characterisation of mannitol dehydrogenase from Lactobacillus sanfranciscensis (2003), FEMS Microbiol. Lett., 220, 281-286.
Organisms: Fructilactobacillus sanfranciscensis
Substrates and products: D-mannitol + NAD+ <=> D-fructose + NADH + H+
Cofactors: NAD+; NADH
Metals and ions: CaCl2 (10 mM, activates to 173% of control); KCl (10 mM, activates to 127% of control); LiCl (10 mM, activates to 126% of control); MgCl2 (10 mM, activates to 149% of control); NH4Cl (10 mM, activates to 137% of control); NiCl2 (10 mM, activates to 106% of control)
Activators (+): EDTA (10 mM, activates to 158% of control)
Inhibitors (-): FeCl2 (10 mM, 88% inhibition); MnCl2 (10 mM, 48% inhibition); ZnCl2 (10 mM, 60% inhibition)
KM: 24 mM for D-fructose (25°C, pH 7.3); 78 mM for D-mannitol (25°C)
Specific activity: 15.48 µmol/min/mg
Subunits: monomer (1 * 44000, SDS-PAGE)
Molecular weight: 44000 Da (1 * 44000, SDS-PAGE); 53000 Da (gel filtration)
pH optimum: 5.8 (reduction of D-fructose); 8 (oxidation of D-mannitol)
pH range: 4.5-7 (pH 4.5: about 80% of maximal activity, pH 7.0: about 60% of maximal activity, reduction of D-fructose); 6.8-8.3 (pH 6.8: about 20% of maximal activity, pH 8.3: about 55% of maximal activity, oxidation of D-mannitol)
Temperature optimum: 35 °C (reduction of D-fructose)
Temperature range: 20-40 °C (20°C: about 85% of maximal activity, 40°C: about 70% of maximal activity, reduction of D-fructose)

Kavanagh, K.L.; Klimacek, M.; Nidetzky, B.; Wilson, D.K. Crystal structure of Pseudomonas fluorescens mannitol 2-dehydrogenase binary and ternary complexes. Specificity and catalytic mechanism (2002), J. Biol. Chem., 277, 43433-43442.
Organisms: Pseudomonas fluorescens
Crystal structure: hanging drop vapor diffusion method, binary complex with NAD+ and ternary complex with NAD+ and D-mannitol have been determined to resolutions of 1.7 and 1.8 A and R-factors of 0.171 and 0.176 respectively

Liu, S.; Saha, B.; Cotta, M. Cloning, expression, purification, and analysis of mannitol dehydrogenase gene mtlK from Lactobacillus brevis (2005), Appl. Biochem. Biotechnol., 121-124, 391-401.
Organisms: Levilactobacillus brevis
Substrates and products: D-fructose + NADH + H+ <=> D-mannitol + NAD+
Cofactors: NADH
Molecular weight: 36000 Da (estimated molecular mass from sequence of cDNA)
pH optimum: 5.35
Cloning: expressed in Escherichia coli strain BL21pLysS
Purification: HisBind affinity chromatography
Names used: mannitol dehydrogenase; mannitol-2-dehydrogenase

Parmentier, S.; Arnaut, F.; Soetaert, W.; Vandamme, E.J. Enzymatic production of D-mannitol with the Leuconostoc pseudomesenteroides mannitol dehydrogenase coupled to a coenzyme regeneration system (2005), Biocatal. Biotransform., 23, 1-7.
Organisms: Leuconostoc pseudomesenteroides
Protein: strain ATCC 12291
Substrates and products: D-fructose + NADH + H+ -> D-mannitol + NAD+; D-mannitol + NAD+ -> D-fructose + NADH + H+
Cofactors: NAD+; NAD+ (best initial reaction rates with 0.5 mM); NADH
Molecular weight: 136000 Da
pH optimum: 5.5 (for reduction of D-fructose); 5.5 (optimal for D-fructose reduction); 8 (for oxidation of D-mannitol); 8 (optimal for D-mannitol oxidation)
pH range: 6.5-8.5
Temperature optimum: 40 °C (for oxidation of D-mannitol); 40 °C (optimal for D-mannitol oxidation); 50 °C (for reduction of D-fructose); 50 °C (optimal for D-fructose reduction)
Thermal stability: 40 °C (stable up to 40°C)
Names used: mannitol dehydrogenase; polyol dehydrogenase

Klimacek, M.; Nidetzky, B. Examining the relative timing of hydrogen abstraction steps during NAD+-dependent oxidation of secondary alcohols catalyzed by long-chain D-mannitol dehydrogenase from Pseudomonas fluorescens using pH and kinetic isotope effects (2002), Biochemistry, 41, 10158-10165.
Organisms: Pseudomonas fluorescens
Substrates and products: D-fructose + NADH + H+ <=> D-mannitol + NAD+; D-mannitol + NAD+ <=> D-fructose + NADH + H+
KM: 0.01 mM for NADH (in 50 mM glycine/NaOH buffer at pH 10.0); 0.093 mM for NAD+ (in 50 mM glycine/NaOH buffer at pH 10.0); 0.4 mM for D-mannitol (in 50 mM glycine/NaOH buffer at pH 10.0); 0.44 mM for D-fructose (in 50 mM glycine/NaOH buffer at pH 10.0)
kcat: 20 s-1 for D-fructose (in 50 mM glycine/NaOH buffer at pH 10.0); 40 s-1 for D-mannitol (in 50 mM glycine/NaOH buffer at pH 10.0)
Subunits: monomer (1 * 54000)
Molecular weight: 54000 Da (1 * 54000)
pH optimum: 10
Names used: D-mannitol dehydrogenase